Pathway figure: Alternative NFKB pathway and its components affected by germline mutations
Paper: Human inborn errors of the alternative NF-κB pathway. Tom Le Voyer, et al. J Hum Immun. 2026 Jan 05;2(1). PMC12829755, F1
Possible Homo sapiens genes, matched automatically to the figure's text: CD40, TRAF2, TRAF3, CAP1, CAP2, RELB, LTBR, RHO, RHD

Caption: Schematic representation of the alternative NF-κB pathway and its components affected by germline mutations.(A) Components and regulation of the alternative NF-kB signaling pathway, with the corresponding human inborn errors, indicated by red dots. (B) Schematic representation of the proteins and their corresponding reported variants. ARD, ankyrin repeat domain; HLH, helix-loop-helix; KD, kinase domain; LZ, leucine zipper; NBD, NEMO-binding domain; NCR, non-catalytic region; NRD, negative regulatory domain; NRS, NIK-responsive sequence; PID, processing inhibitory domain; RHD, Rel homology domain; TAD, transactivation domain
